Potassium
organism not stated, Comparative Toxicogenomics Database, MeSH D011188

Potassium results in increased secretion of protein:
- AGT, EDN1 (PMID 10993771)

Potassium affects the susceptibility to protein:
- BDNF, NTF3 (PMID 8978711)

Potassium deficiency results in increased activity of protein:
- NLRP3 (PMID 21051542)

Interactions in context:
- AGT protein alternative form affects the reaction [NPY protein affects the abundance of Potassium] (PMID 10737671)
- GCG protein results in increased uptake of Potassium (PMID 1554362)
- [Potassium deficiency results in increased activity of NLRP3 protein] which results in increased secretion of IL1B protein (PMID 21051542)
- INS protein results in increased uptake of Potassium (PMID 1554362)
- Indomethacin inhibits the reaction [NPY protein affects the abundance of Potassium] (PMID 10737671)
- Losartan inhibits the reaction [NPY protein affects the abundance of Potassium] (PMID 10737671)
- NPY1R protein affects the reaction [NPY protein affects the abundance of Potassium] (PMID 10737671)
- NPY protein affects the abundance of Potassium (PMID 10737671)
- ramiprilat inhibits the reaction [NPY protein affects the abundance of Potassium] (PMID 10737671)

Effects on cell and tissue processes:
- Potassium results in increased glycogen catabolic process, in Astrocytes (PMID 10781693)
- Potassium affects regulation of membrane potential, in Neuroglia (PMID 10781693)
